# DCDC2B
Organism: Homo sapiens
Identifier: A2VCK2
Protein name: Doublecortin domain-containing protein 2B

Regulation collected from pathway and interaction resources:
1. Binding partners, no direction known: FHL3 [HuRI, IntAct; PMID 25416956, 32296183]

Intercellular roles and location: intracellular